Type: protein
Organism: Homo sapiens

Curated causal relations that act on it:
1. MECP2 (Methyl-CpG-binding protein 2) increases the expression of [this protein] by post transcriptional regulation.
  Evidence (PMID 18511691; Mus musculus, hypothalamus): MeCP2 binds to the promoter region of six target genes. ChIP with anti-MeCP2 antibody shows that MeCP2 binds to the promoter regions of activated targets Sst, Oprk1, [this protein], and Gprin1, and repressed targets Mef2c and A2bp1.

Regulated entity: GAMT
Identifier: Q14353
Protein name: Guanidinoacetate N-methyltransferase